MNXR193536: reaction in the MetaNetX namespace

Reaction: dTDP-beta-L-rhamnose (MNXM1106112) + alpha-L-Rha-(1->3)-alpha-L-Rha-(1->2)-alpha-L-Rha-(1->3)-alpha-D-GlcNAc-PP-Und (MNXM1132599) = alpha-L-Rha-(1->2)-alpha-L-Rha-(1->3)-alpha-L-Rha-(1->2)-alpha-L-Rha-(1->3)-alpha-D-GlcNAc-PP-Und (MNXM1132600) + dTDP (MNXM152) + H(+) (MNXM1)
Mass and charge balanced.
EC numbers: 2.4.1

The same reaction in each source database:
- MetaCyc RXN-21927: dTDP-beta-L-rhamnose + alpha-L-Rha-(1->3)-alpha-L-Rha-(1->2)-alpha-L-Rha-(1->3)-alpha-D-GlcNAc-PP-Und => alpha-L-Rha-(1->2)-alpha-L-Rha-(1->3)-alpha-L-Rha-(1->2)-alpha-L-Rha-(1->3)-alpha-D-GlcNAc-PP-Und + dTDP + H+
